Organism: Agrobacterium fabrum (strain C58 / ATCC 33970) (Agrobacterium tumefaciens (strain C58))

Member: Phosphoenolpyruvate carboxykinase (ATP), gene pckA (Atu0035), UniProt Q8UJ94, EC 4.1.1.49
  oxaloacetate + ATP = phosphoenolpyruvate + ADP + CO2 [RHEA:18617]
  Cofactors: Mn(2+)
  Location: Cytoplasm
  Evidence for the pathway: by sequence model
Member: Glucose-6-phosphate isomerase, gene pgi (Atu0404), UniProt Q8UI94, EC 5.3.1.9
  alpha-D-glucose 6-phosphate = beta-D-fructose 6-phosphate [RHEA:11816]
  Location: Cytoplasm
  Function: Catalyzes the reversible isomerization of glucose-6-phosphate to fructose-6-phosphate.
  Evidence for the pathway: by sequence model
Member: Triosephosphate isomerase, gene tpiA (Atu1620), UniProt Q8UEY3, EC 5.3.1.1
  D-glyceraldehyde 3-phosphate = dihydroxyacetone phosphate [RHEA:18585]
  Location: Cytoplasm
  Evidence for the pathway: by sequence model

Pathway: gluconeogenesis (carbohydrate biosynthesis) in Agrobacterium fabrum (strain C58 / ATCC 33970) (Agrobacterium tumefaciens (strain C58)).
